Possible Homo sapiens genes, matched automatically to the figure's text: CPD, WNT3A, GSK3B, APC, RAC1, CTNNB1, CCND1

Caption: Mechanism of inhibition of Wnt/β-catenin signaling by TcdA. In IECs, Wnt3a binds to the frizzled (FZD) receptor and its coreceptor lymphoid enhancer factor (LRP), recruiting disheveled (Dvl), which in turn inhibits the adenomatous polyposis coli (APC)/glycogen synthase kinase 3 beta (GSK3β)/Axin complex, which degrade β-catenin. Upon inhibition of the APC/GSK3β/APC complex, β-catenin accumulates in the cytoplasm and is translocated into the nucleus, with Rac1 serving as a promoter of this translocation, where it activates LEF/TCF to promote the transcription of target genes, such as cyclin D1 and cMYC. Both cyclin D1 and cMYC are involved in the induction of cell proliferation. TcdA [composed of glucosyltransferase domain (GDT), cysteine protease domain (CPD), translocation membrane domain (TMD), and C-terminal combined repetitive oligopeptide (CROP)] binds to a cell receptor by CROP and is endocytosed. Then, GDT is released into the cytosol, where it inhibits Rac1, resulting in a decrease in β-catenin translocation to the nucleus with a consequent reduction in the genic expression of the target genes and cell proliferation. However, upregulation of Rac1, in the presence of Wnt3a activity, decreases TcdA-induced inhibition of Wnt3a/β-catenin signaling and proliferation. APC, adenomatous polyposis coli; CPD, cysteine protease domain; CROPs, C-terminal combined repetitive oligopeptides; Dvl, disheveled; GSK3β, glycogen synthase kinase 3 beta; GTD, glucosyltransferase domain; LEF, lymphoid enhancer factor; LRP, low-density-lipoprotein-related protein; TCF, T cell factor protein; and TMD, translocation membrane domain.
Paper: Clostridioides difficile Toxin A-Induced Wnt/β-Catenin Pathway Inhibition Is Mediated by Rac1 Glucosylation. Conceição S. Martins, et al. Front Microbiol. 2020;11:1998. PMC7483921, F7
Pathway figure: Inhibition of Wnt/Beta-catenin signaling by TcdA
